Reaction: Pheophorbide a (MNXM1364549) + Reduced-ferredoxins (MNXM681091) + 2 O2 (MNXM735438) = Oxidized-ferredoxins (MNXM588581) + Red chlorophyll catabolite (MNXM736918) + 2 H2O (WATER)
Not balanced or not checked.

The same reaction in each source database:
- ModelSEED: 2 O2 + 7 H+ + Pheophorbide a + Reduced-ferredoxins = 2 H2O + Red chlorophyll catabolite + Oxidized-ferredoxins

Names: RXN-7740.c.riceexp.Oxidized-ferredoxins_Reduced-ferredoxins
EC numbers: 1.-.-.-
Source identifiers: ModelSEED rxn38841
MetaNetX MNXR182557
